Curated chemical-gene interactions, Comparative Toxicogenomics Database
Organism: Sus scrofa

Interactions in context:
- the compound analog inhibits the reaction [Lipopolysaccharides results in increased expression of CXCL8 mRNA] (PMID 26180592)
- the compound analog inhibits the reaction [Lipopolysaccharides results in increased expression of PTGS2 mRNA] (PMID 26180592)
- the compound analog inhibits the reaction [Lipopolysaccharides results in increased expression of TNF mRNA] (PMID 26180592)

Effects on cell and tissue processes:
- the compound analog results in increased cell death, in Intestines, Epithelial Cells, Cell Line (PMID 26180592)
- the compound analog results in increased hydrogen peroxide biosynthetic process, in Intestines, Epithelial Cells, Cell Line (PMID 26180592)

Compound: 3',4',5'-trimethoxyflavone (MeSH C441202)
